Relations of Homo sapiens SPSB1 in Comparative Toxicogenomics Database, through Pathway Commons
This database curates links between chemicals and genes. Its gene-to-gene pairs are inferred by rule, often only because both genes are linked to the same chemical, so the cited papers may not show a direct effect.

SPSB1 has its expression controlled by PPARA [PMID 19710929].
SPSB1 is affected by 2,3,7,8-tetrachlorodibenzodioxine [PMID 18691609, 20106945, 21632981]; 2-hydroxyethyl methacrylate [PMID 30497689]; 4,4'-sulfonyldiphenol [PMID 31601247]; Arsenic [PMID 18414638, 30746931, 31135185]; BKM120 [PMID 36139627]; Copper [PMID 20971185]; Lactic Acid [PMID 30851411]; Licochalcone B [PMID 33647349]; Zinc deficiency [PMID 18593933]; acrylamide [PMID 32763439]; aflatoxin B1 [PMID 22100608]; all-trans-retinoic acid [PMID 16604517, 23724009, 33167477]; aristolochic acid A [PMID 33212167]; azathioprine [PMID 22623647]; benzo[a]pyrene [PMID 20106945, 21632981, 27195522, 27901495, 30157460, 32234424]; benzo[a]pyrene diol epoxide I [PMID 20382639]; benzo[e]pyrene [PMID 30157460]; bisphenol A [PMID 21786754, 25181051, 28505145, 30903817, 31601247]; butan-1-ol [PMID 29432896]; carbamazepine [PMID 25979313]; chloroacetaldehyde [PMID 25596134]; cisplatin [PMID 25596134]; copper(II) chloride [PMID 17211630]; copper(II) sulfate [PMID 19549813]; cyclosporin A [PMID 20106945, 25562108, 25596134, 27989131].
SPSB1 is affected by dimethylarsinous acid [PMID 23487506]; dioxygen [PMID 25596134]; disulfiram [PMID 20566472]; doxorubicin [PMID 29803840]; formaldehyde [PMID 20655997]; fulvestrant [PMID 31601247]; ifosfamide [PMID 25596134]; methapyrilene [PMID 30157460]; naphthoquinone [PMID 23811387]; paracetamol [PMID 21420995, 22230336, 30723492]; pirinixic acid [PMID 19710929]; progesterone [PMID 20864642]; quercetin [PMID 21632981]; sodium arsenite [PMID 25493608, 34032870]; sotorasib [PMID 36139627]; sulforaphane [PMID 31838189]; temozolomide [PMID 31758290]; trametinib [PMID 36139627]; triclosan [PMID 30510588]; urethane [PMID 28818685]; valproic acid [PMID 15901671, 23179753, 29154799].